MNXR193643: reaction in the MetaNetX namespace

Reaction: CMP (MNXM1103302) + alpha-Neu5Ac-(2->3)-beta-D-Glc-(1->3)-alpha-D-GlcNAc-PP-Und (MNXM1132710) + H(+) (MNXM1) = CMP-N-acetyl-beta-neuraminate (MNXM1103953) + beta-D-Glc-(1->3)-alpha-D-GlcNAc-di-trans,octa-cis-undecaprenyl diphosphate (MNXM1364287)
Mass and charge balanced.
Compounds:
- CMP (MNXM1103302; chebi:60377), C9H12N3O8P, charge -2, SMILES NC1=NC(=O)N([C@@H]2O[C@H](COP(=O)([O-])[O-])[C@@H](O)[C@H]2O)C=C1
- alpha-Neu5Ac-(2->3)-beta-D-Glc-(1->3)-alpha-D-GlcNAc-PP-Und (MNXM1132710; metacycM:CPD-24062), C80H129N2O25P2, charge -3, SMILES CC(=O)N[C@H]1[C@@H](OP(=O)([O-])OP(=O)([O-])OC/C=C(/C)CC/C=C(/C)CC/C=C(/C)CC/C=C(/C)CC/C=C(/C)CC/C=C(/C)CC/C=C(/C)CC/C=C(/C)CC/C=C(\C)CC/C=C(\C)CCC=C(C)C)O[C@H](CO)[C@@H](O)[C@@H]1O[C@@H]1O[C@H](CO)[C@@H](O)[C@H](O[C@]2(C(=O)[O-])C[C@H](O)[C@@H](NC(C)=O)[C@H]([C@H](O)[C@H](O)CO)O2)[C@H]1O
- H(+) (MNXM1; mnx:PROTON), H, charge 1, SMILES [H+]
- CMP-N-acetyl-beta-neuraminate (MNXM1103953; chebi:57812), C20H29N4O16P, charge -2, SMILES CC(=O)N[C@H]1[C@H]([C@H](O)[C@H](O)CO)O[C@](OP(=O)([O-])OC[C@H]2O[C@@H](N3C=CC(N)=NC3=O)[C@H](O)[C@@H]2O)(C(=O)[O-])C[C@@H]1O
- beta-D-Glc-(1->3)-alpha-D-GlcNAc-di-trans,octa-cis-undecaprenyl diphosphate (MNXM1364287; chebi:73986), C69H113NO17P2, charge -2, SMILES CC(=O)N[C@H]1[C@@H](OP(=O)([O-])OP(=O)([O-])OC/C=C(/C)CC/C=C(/C)CC/C=C(/C)CC/C=C(/C)CC/C=C(/C)CC/C=C(/C)CC/C=C(/C)CC/C=C(/C)CC/C=C(\C)CC/C=C(\C)CCC=C(C)C)O[C@H](CO)[C@@H](O)[C@@H]1O[C@@H]1O[C@H](CO)[C@@H](O)[C@H](O)[C@H]1O
EC numbers: 2.4.1

The same reaction in each source database:
- MetaCyc RXN-22083: CMP-N-acetyl-beta-neuraminate + beta-D-Glc-(1->3)-alpha-D-GlcNAc-PP-Und => CMP + alpha-Neu5Ac-(2->3)-beta-D-Glc-(1->3)-alpha-D-GlcNAc-PP-Und + H+
